ATP:D-xylulose 5-phosphotransferase
KEGG reaction R01639

## Equation
ATP + D-Xylulose <=> ADP + D-Xylulose 5-phosphate

## Compounds
* ATP (C00002, C10H16N5O13P3)
* ADP (C00008, C10H15N5O10P2)
* D-Xylulose 5-phosphate (C00231, C5H11O8P)
* D-Xylulose (C00310, C5H10O5)

## Substrate-product pairs
* ATP / ADP (RC00002)
* D-Xylulose 5-phosphate / D-Xylulose (RC00538)

## Pathways
* Pentose and glucuronate interconversions (map00040)
* Metabolic pathways (map01100)

## Modules
* Glucuronate pathway (uronate pathway) (M00014)

## Enzymes
* xylulokinase (EC 2.7.1.17)

## Orthologs
* xylulokinase (xylB, XYLB, K00854): human XYLB; budding yeast XKS1; Arabidopsis XK-2; E. coli xylB

## Cross-references
* RHEA: 10967
